MNXR135066: S-Adenosyl-L-methionine:tRNA (guanine-N2-)-methyltransferase

Reaction: S-adenosyl-L-homocysteine (MNXM1102167) + tRNA containing N2-methylguanine (MNXM6427) = S-adenosyl-L-methionine (MNXM1363767) + tRNA (MNXM91319)
Not balanced or not checked.
Compounds:
- S-adenosyl-L-homocysteine (MNXM1102167; chebi:57856), C14H20N6O5S, charge 0, SMILES NC1=NC=NC2=C1N=CN2[C@@H]1O[C@H](CSCC[C@H]([NH3+])C(=O)[O-])[C@@H](O)[C@H]1O
- tRNA containing N2-methylguanine (MNXM6427; keggC:C04158), C21H32N5O20P3*2, charge 0, SMILES [*][C@@H]1O[C@H](COP(=O)(O)O[C@H]2[C@@H](O)[C@H](N3C=NC4=C3N=C(NC)NC4=O)O[C@@H]2COP(=O)(O)O[C@H]2[C@@H](O)[C@H]([*])O[C@@H]2COP(=O)(O)O)[C@@H](O)[C@H]1O
- S-adenosyl-L-methionine (MNXM1363767; chebi:59789), C15H23N6O5S, charge 1, SMILES C[S+](CC[C@H]([NH3+])C(=O)[O-])C[C@H]1O[C@@H](N2C=NC3=C2N=CN=C3N)[C@H](O)[C@@H]1O
- tRNA (MNXM91319; keggC:C00066), C15H25O16P2*3, charge 0, SMILES [*][C@@H]1O[C@H](COP(=O)(O)O[C@H]2[C@@H](O)[C@H]([*])O[C@@H]2COP(=O)(O)O[C@H]2[C@@H](O)[C@H]([*])O[C@@H]2CO)[C@@H](O)[C@H]1O
EC numbers: 2.1.1.32 (Transferred entry: 2.1.1.213, 2.1.1.214, 2.1.1.215 and 2.1.1.216)

The same reaction in each source database:
- ModelSEED rxn05865 (S-Adenosyl-L-methionine:tRNA (guanine-N2-)-methyltransferase): S-Adenosyl-L-methionine + tRNA = S-Adenosyl-homocysteine + tRNA containing N2-methylguanine
